Kinase: PRKAA2 (protein kinase AMP-activated catalytic subunit alpha 2)
Species: Homo sapiens
Database: PhosphoSitePlus kinase-substrate dataset
Notation: residue and position, then seven residues on each side, with modifiable residues in lower case

Substrates (35):
- ACACA (acetyl-CoA carboxylase alpha): S80 LHIRssMsGLHLVkQ (in vivo and in vitro)
- ARMC10 (armadillo repeat containing 10): S45 LGIRSsKsAGALEEG (in vivo and in vitro)
- BAIAP2 (BAR/IMD domain containing adaptor protein 2): S366 ktLPRsssMAAGLER (in vivo and in vitro)
- CD274 (CD274 molecule): S283 DTNsKkQsDtHLEEt (in vivo, mouse kinase)
- CDC27 (cell division cycle 27): S379 NALPRRssRLFtsDs (in vivo and in vitro)
- CHKA (choline kinase alpha): S279 kKLHKLLsYNLPLEL in Choline_kinase (in vivo)
- DUSP1 (dual specificity phosphatase 1): S334 AVLDRGTsTTTVFNF (in vivo and in vitro)
- EEF2K (eukaryotic elongation factor 2 kinase): S398 DsLPssPssAtPHSQ (in vivo)
- FOXO3 (forkhead box O3): S626 SLECDMEsIIRSELM in FOXO-TAD (in vivo); S555 RALsNsVsNMGLSES (in vivo); T179 SSPDKRLtLSQIyEW in Forkhead (in vivo); S588 QTLSDSLsGSSLYST (in vivo); S413 GLMQRSSsFPYTTKG (in vivo); S399 DNItLPPsQPsPTGG (in vivo)
- GLI1 (GLI family zinc finger 1): S408 GPLPRAPsISTVEPk (in vivo and in vitro); S102 LQTVIRTsPSSLVAF (in vivo and in vitro); T1074 QRGSsGHtPPPsGPP (in vivo and in vitro)
- GSDME (gasdermin E): T6 __MFAkAtRNFLREV in Gasdermin (in vivo)
- HAS2 (hyaluronan synthase 2): T110 LQSVKRLtYPGIKVV (in vivo)
- HDAC5 (histone deacetylase 5): S498 RPLSRtQsSPLPQsP (in vivo); S259 FPLRkTAsEPNLKVR (in vivo)
- HIPK2 (homeodomain interacting protein kinase 2): S121 LMRRStVsLLDTYQK (in vivo); T119 HNLMRRStVsLLDTY (in vivo); T1114 APAALGStGTVAHLV (in vivo)
- IKBKB (inhibitor of nuclear factor kappa B kinase subunit beta): S177 AkELDQGsLCtsFVG in Pkinase (in vivo and in vitro); S181 DQGsLCtsFVGTLQy in Pkinase (in vivo and in vitro)
- KLC4 (kinesin light chain 4): S590 SNMKRAAsLNyLNQP (in vivo)
- MFF (mitochondrial fission factor): S172 GQLVRNDsLWHRsDs in Miff (in vivo)
- MYC (MYC proto-oncogene, bHLH transcription factor): S82 PLsPsRRsGLCsPSy in Myc_N (in vivo and in vitro)
- PAK2 (p21 (RAC1) activated kinase 2): S20 APPVRMsstIFstGG (in vivo and in vitro)
- PARP1 (poly(ADP-ribose) polymerase 1): S177 LGFRPEYsAsQLkGF in zf-PARP (in vivo)
- PDHA1 (pyruvate dehydrogenase E1 subunit alpha 1): S314 IQEVRSksDPIMLLk in E1_dh (in vivo); S295 RyHGHsMsDPGVsyR in E1_dh (in vivo)
- PHF2 (PHD finger protein 2): S655 kALRPPtsPGVFGAL (in vivo)
- PINK1 (PTEN induced kinase 1): S228 MWNISAGsSSEAILN (in vivo); S495 ALLQREAsKRPSARV in Pkinase (in vivo); S284 VLRAFTSsVPLLPGA in Pkinase (in vivo)
- PLD1 (phospholipase D1): S505 GsVkRVTsGPsLGSL (in vivo and in vitro)
- PPP1R12C (protein phosphatase 1 regulatory subunit 12C): S452 AGLQRsAsssWLEGt (in vivo and in vitro)
- PRKAA2 (protein kinase AMP-activated catalytic subunit alpha 2): T172 sDGEFLRtsCGsPNy in Pkinase (in vivo)
- PROX1 (prospero homeobox 1): S79 KLLKRANsyEDAMMP (in vivo and in vitro)
- REEP1 (receptor accessory protein 1): S152 SERLRsFsMQDLTTI (in vivo)
- REEP2 (receptor accessory protein 2): S150 SEkLRsFsMQDLTLI (in vivo)
- RPTOR (regulatory associated protein of MTOR complex 1): S792 DKMRRAssYSsLNSL (in vivo)
- SIRT1 (sirtuin 1): T344 GkLLRNYtQNIDTLE in SIR2 (in vivo)
- SLC9A5 (solute carrier family 9 member A5): S851 SLAKAGRsRsEssAD (in vivo and in vitro, rat kinase); S620 RRYKAsCsRHFISED (in vivo and in vitro, rat kinase); S575 VTNLLREsGsGACLD (in vivo and in vitro, rat kinase); S618 PRRRYKAsCsRHFIS (in vivo and in vitro, rat kinase); S577 NLLREsGsGACLDLQ (in vivo and in vitro, rat kinase); S856 GRsRsEssADLPQQQ (in vivo and in vitro, rat kinase); S853 AKAGRsRsEssADLP (in vivo and in vitro, rat kinase); S855 AGRsRsEssADLPQQ (in vivo and in vitro, rat kinase)
- TBC1D1 (TBC1 domain family member 1): T596 AFRRRANtLsHFPIE (in vivo); S237 RPMRKsFsQPGLRSL (in vivo)
- TFAP2A (transcription factor AP-2 alpha): S219 CSVPGRLsLLSsTsk in TF_AP-2 (in vivo and in vitro)
- TP53BP1 (tumor protein p53 binding protein 1): S1317 SSLHRtssGtsLSAM (in vivo and in vitro)
